Pathway: L-methionine biosynthesis via salvage pathway
Organism: Gluconacetobacter diazotrophicus (strain ATCC 49037 / DSM 5601 / CCUG 37298 / CIP 103539 / LMG 7603 / PAl5)

Class: Amino-acid biosynthesis

Sub-pathway: L-methionine from S-methyl-5-thio-alpha-D-ribose 1-phosphate
Step 2 of 6: Methylthioribulose-1-phosphate dehydratase, gene mtnB (GDI0585), UniProt A9H8G1, EC 4.2.1.109
  5-(methylsulfanyl)-D-ribulose 1-phosphate = 5-methylsulfanyl-2,3-dioxopentyl phosphate + H2O [RHEA:15549]
  Cofactors: Zn(2+)
  Evidence for the pathway: by sequence model
Step 3 of 6: Enolase-phosphatase E1, gene mtnC (GDI0587), UniProt A9H8G7, EC 3.1.3.77
  5-methylsulfanyl-2,3-dioxopentyl phosphate + H2O = 1,2-dihydroxy-5-(methylsulfanyl)pent-1-en-3-one + phosphate [RHEA:21700]
  Cofactors: Mg(2+)
  Function: Bifunctional enzyme that catalyzes the enolization of 2,3-diketo-5-methylthiopentyl-1-phosphate (DK-MTP-1-P) into the intermediate 2-hydroxy-3-keto-5-methylthiopentenyl-1-phosphate (HK-MTPenyl-1-P), which is then dephosphorylated to form the acireductone 1,2-dihydroxy-3-keto-5-methylthiopentene (DHK-MTPene).
  Evidence for the pathway: by sequence model
Step 4 of 6: Enolase-phosphatase E1, gene mtnC (GDI0587), UniProt A9H8G7, EC 3.1.3.77
  5-methylsulfanyl-2,3-dioxopentyl phosphate + H2O = 1,2-dihydroxy-5-(methylsulfanyl)pent-1-en-3-one + phosphate [RHEA:21700]
  Cofactors: Mg(2+)
  Function: Bifunctional enzyme that catalyzes the enolization of 2,3-diketo-5-methylthiopentyl-1-phosphate (DK-MTP-1-P) into the intermediate 2-hydroxy-3-keto-5-methylthiopentenyl-1-phosphate (HK-MTPenyl-1-P), which is then dephosphorylated to form the acireductone 1,2-dihydroxy-3-keto-5-methylthiopentene (DHK-MTPene).
  Evidence for the pathway: by sequence model
Step 5 of 6: Acireductone dioxygenase, gene mtnD (GDI0586), UniProt A9H8G4, EC 1.13.11.54, 1.13.11.53
  1,2-dihydroxy-5-(methylsulfanyl)pent-1-en-3-one + O2 = 3-(methylsulfanyl)propanoate + CO + formate + 2 H(+) [RHEA:14161]
  1,2-dihydroxy-5-(methylsulfanyl)pent-1-en-3-one + O2 = 4-methylsulfanyl-2-oxobutanoate + formate + 2 H(+) [RHEA:24504]
  Cofactors: Fe(2+), Ni(2+)
  Function: Catalyzes 2 different reactions between oxygen and the acireductone 1,2-dihydroxy-3-keto-5-methylthiopentene (DHK-MTPene) depending upon the metal bound in the active site. Fe-containing acireductone dioxygenase (Fe-ARD) produces formate and 2-keto-4-methylthiobutyrate (KMTB), the alpha-ketoacid precursor of methionine in the methionine recycle pathway. Ni-containing acireductone dioxygenase (Ni-ARD) produces methylthiopropionate, carbon monoxide and formate, and does not lie on the methionine recycle pathway.
  Evidence for the pathway: by sequence model
